IL-39 and signaling pathway
Interleukin 39: a new member of interleukin 12 family. ZHIYU LU, et al. Cent Eur J Immunol. 2020;45(2):214-217. PMC7792434, Figure 1

IL-39 and signaling pathway. IL-39 is a newly discovered member of the IL-12 family and comprises IL-23p19 and Ebi3 subunits. It binds to the IL-23R/gp130 receptor and promotes the phosphorylation of STAT1 and STAT3.

Candidate Homo sapiens genes, from OCR of the figure and alias matching: EBI3, IL23R, STAT1, STAT3
